Cofactor and Prosthetic Group Biosynthesis in Escherichia coli O26:H11 str. 11368 (part 1 of 2)
Subsystem of iECO26_1355, a genome-scale metabolic model of Escherichia coli O26:H11 str. 11368. It holds 228 reactions and 180 genes.

- Apoprotein + CoA → Acyl carrier protein + H+ + Adenosine 3',5'-bisphosphate in the cytosol. Acyl-carrier protein synthase (EC 2.7.8.7), encoded by acpT [ECO26_4562] or acpS [ECO26_3610].
- Chorismate + L-Glutamine → 4-amino-4-deoxychorismate + L-Glutamate in the cytosol. 4-amino-4-deoxychorismate synthase (EC 2.6.1.85), encoded by pabA [ECO26_4449] and pabB [ECO26_2581].
- 4-amino-4-deoxychorismate → 4-Aminobenzoate + H+ + Pyruvate in the cytosol. 4-aminobenzoate synthase (EC 4.1.3.38), encoded by pabC [ECO26_1429].
- 4-Aminobenzoate + 6-hydroxymethyl-dihydropterin pyrophosphate → Dihydropteroate + Diphosphate in the cytosol. Dihydropteroate synthase (EC 2.5.1.15), encoded by folP [ECO26_4281].
- ATP + Dihydropteroate + L-Glutamate → ADP + 7,8-Dihydrofolate + H+ + Phosphate in the cytosol. Dihydrofolate synthase (EC 6.3.2.12, 6.3.2.17), encoded by folC [ECO26_3303].
- 7,8-Dihydrofolate + H+ + NADPH ⇌ NADP+ + 5,6,7,8-Tetrahydrofolate in the cytosol. Dihydrofolate reductase (EC 1.5.1.3), encoded by folM [ECO26_2334] or folA [ECO26_0049].
- Glyceraldehyde 3-phosphate + H+ + Pyruvate → CO2 + 1-deoxy-D-xylulose 5-phosphate in the cytosol. 1-deoxy-D-xylulose 5-phosphate synthase (EC 2.2.1.7), encoded by dxs [ECO26_0452].
- 1-deoxy-D-xylulose 5-phosphate + H+ + NADPH → 2-C-methyl-D-erythritol 4-phosphate + NADP+ in the cytosol. 1-deoxy-D-xylulose reductoisomerase (EC 1.1.1.267), encoded by dxr [ECO26_0175].
- 2-C-methyl-D-erythritol 4-phosphate + CTP + H+ → 4-(cytidine 5'-diphospho)-2-C-methyl-D-erythritol + Diphosphate in the cytosol. 2-C-methyl-D-erythritol 4-phosphate cytidylyltransferase (EC 2.7.7.60), encoded by ispD [ECO26_3816].
- 4-(cytidine 5'-diphospho)-2-C-methyl-D-erythritol + ATP → 2-phospho-4-(cytidine 5'-diphospho)-2-C-methyl-D-erythritol + ADP + H+ in the cytosol. 4-(cytidine 5'-diphospho)-2-C-methyl-D-erythritol kinase (EC 2.7.1.148), encoded by ispE [ECO26_1721].
- 2-phospho-4-(cytidine 5'-diphospho)-2-C-methyl-D-erythritol → 2-C-methyl-D-erythritol 2,4-cyclodiphosphate + CMP in the cytosol. 2-C-methyl-D-erythritol 2,4-cyclodiphosphate synthase (EC 4.6.1.12), encoded by ispF [ECO26_3815].
- 2-C-methyl-D-erythritol 2,4-cyclodiphosphate + 2 Flavodoxin reduced + H+ → 2 Flavodoxin semi oxidized + 1-hydroxy-2-methyl-2-(E)-butenyl 4-diphosphate + H2O in the cytosol. 2C-methyl-D-erythritol 2,4 cyclodiphosphate dehydratase, encoded by (fldB [ECO26_3984] and ispG [ECO26_3562]) or (fldA [ECO26_0749] and ispG [ECO26_3562]).
- 1-hydroxy-2-methyl-2-(E)-butenyl 4-diphosphate + H+ + NADH → Dimethylallyl diphosphate + H2O + NAD+ in the cytosol. 1-hydroxy-2-methyl-2-(E)-butenyl 4-diphosphate reductase (dmpp) (EC 1.17.1.2), encoded by ispH [ECO26_0029].
- Dimethylallyl diphosphate + Isopentenyl diphosphate → Geranyl diphosphate + Diphosphate in the cytosol. Dimethylallyltranstransferase (EC 2.5.1.1), encoded by ispA [ECO26_0453].
- Geranyl diphosphate + Isopentenyl diphosphate → Farnesyl diphosphate + Diphosphate in the cytosol. Geranyltranstransferase (EC 2.5.1.10), encoded by ispA [ECO26_0453].
- Farnesyl diphosphate + H2O + Protoheme → Heme O + Diphosphate in the cytosol. Heme O synthase (EC 2.5.1.-), encoded by cyoE [ECO26_0463].
- Farnesyl diphosphate + 5 Isopentenyl diphosphate → All-trans-Octaprenyl diphosphate + 5 Diphosphate in the cytosol. Octaprenyl pyrophosphate synthase (EC 2.5.1.90), encoded by ispB [ECO26_4291].
- 1,4-Dihydroxy-2-naphthoate + H+ + All-trans-Octaprenyl diphosphate → 2-Demethylmenaquinol 8 + CO2 + Diphosphate in the cytosol. 1,4-dihydroxy-2-naphthoate octaprenyltransferase (EC 2.5.1.74), encoded by menA [ECO26_4655].
- 2-Demethylmenaquinol 8 + S-Adenosyl-L-methionine → S-Adenosyl-L-homocysteine + H+ + Menaquinol 8 in the cytosol. S-adenosylmethione:2-demthylmenaquinole methyltransferase (menaquinone 8) (EC 2.1.1.163), encoded by ubiE [ECO26_4752].
- 4-Hydroxybenzoate + All-trans-Octaprenyl diphosphate → 3-Octaprenyl-4-hydroxybenzoate + Diphosphate in the cytosol. Hydroxybenzoate octaprenyltransferase (EC 2.5.1.39), encoded by ubiA [ECO26_5156].
- 3-Octaprenyl-4-hydroxybenzoate + H+ → 2-Octaprenylphenol + CO2 in the cytosol. Octaprenyl-hydroxybenzoate decarboxylase (EC 4.1.1.98), encoded by ubiD [ECO26_4744] and ubiX [ECO26_3299].
- 2-Octaprenylphenol + 0.5 O2 → 2-Octaprenyl-6-hydroxyphenol in the cytosol. 2-Octaprenylphenol hydroxylase, encoded by ubiB [ECO26_4750].
- 2-Octaprenyl-6-hydroxyphenol + S-Adenosyl-L-methionine → 2-Octaprenyl-6-methoxyphenol + S-Adenosyl-L-homocysteine + H+ in the cytosol. 2-octaprenyl-6-hydroxyphenol methylase (EC 2.1.1.222), encoded by ubiG [ECO26_3225].
- 2-Octaprenyl-6-methoxyphenol + 0.5 O2 → 2-Octaprenyl-6-methoxy-1,4-benzoquinol in the cytosol. 2-octaprenyl-6-methoxyphenol hydroxylase, encoded by ubiH [ECO26_3996].
- 2-Octaprenyl-6-methoxy-1,4-benzoquinol + S-Adenosyl-L-methionine → 2-Octaprenyl-3-methyl-6-methoxy- 1,4-benzoquinol + S-Adenosyl-L-homocysteine + H+ in the cytosol. 2-Octaprenyl-6-methoxy-benzoquinol methylase (EC 2.1.1.201), encoded by ubiE [ECO26_4752].
- 2-Octaprenyl-3-methyl-6-methoxy- 1,4-benzoquinol + 0.5 O2 → 2-Octaprenyl-3-methyl-5-hydroxy-6-methoxy-1,4-benzoquinol in the cytosol. 2-Octaprenyl-3-methyl-6-methoxy-1,4-benzoquinol hydroxylase, encoded by ubiF [ECO26_0737].
- 2-Octaprenyl-3-methyl-5-hydroxy-6-methoxy-1,4-benzoquinol + S-Adenosyl-L-methionine → S-Adenosyl-L-homocysteine + H+ + Ubiquinol-8 in the cytosol. 3-Dimethylubiquinonol 3-methyltransferase (EC 2.1.1.64), encoded by ubiG [ECO26_3225].
- 2-Octaprenyl-3-methyl-6-methoxy- 1,4-benzoquinol + 2 ATP + 3 H2O + NAD+ → 2-Octaprenyl-3-methyl-5-hydroxy-6-methoxy-1,4-benzoquinol + 2 ADP + 3 H+ + NADH + 2 Phosphate in the cytosol. 2-Octaprenyl-3-methyl-6-methoxy-1,4-benzoquinol hydroxylase (anaerobic), no gene assigned.
- 2-Octaprenyl-6-methoxyphenol + 2 ATP + 3 H2O + NAD+ → 2-Octaprenyl-6-methoxy-1,4-benzoquinol + 2 ADP + 3 H+ + NADH + 2 Phosphate in the cytosol. 2-octaprenyl-6-methoxyphenol hydroxylase (anaerobic), no gene assigned.
- 2-Octaprenylphenol + 2 ATP + 3 H2O + NAD+ → 2-Octaprenyl-6-hydroxyphenol + 2 ADP + 3 H+ + NADH + 2 Phosphate in the cytosol. 2-Octaprenylphenol hydroxylase (anaerobic), no gene assigned.
- Farnesyl diphosphate + 8 Isopentenyl diphosphate → 8 Diphosphate + Undecaprenyl diphosphate in the cytosol. Undecaprenyl diphosphate synthase (EC 2.5.1.31), encoded by ispU [ECO26_0176].
- Isopentenyl diphosphate ⇌ Dimethylallyl diphosphate in the cytosol. Isopentenyl-diphosphate D-isomerase (EC 5.3.3.2), encoded by idi [ECO26_3978].
- 1-hydroxy-2-methyl-2-(E)-butenyl 4-diphosphate + H+ + NADH → H2O + Isopentenyl diphosphate + NAD+ in the cytosol. 1-hydroxy-2-methyl-2-(E)-butenyl 4-diphosphate reductase (ipdp) (EC 1.17.1.2), encoded by ispH [ECO26_0029].
- 2-C-methyl-D-erythritol 2,4-cyclodiphosphate + NADH → 1-hydroxy-2-methyl-2-(E)-butenyl 4-diphosphate + H2O + NAD+ in the cytosol. 2C-methyl-D-erythritol 2,4 cyclodiphosphate dehydratase, encoded by ispG [ECO26_3562].
- 1-deoxy-D-xylulose 5-phosphate + NAD+ + O-Phospho-4-hydroxy-L-threonine → CO2 + 2 H2O + H+ + NADH + Pyridoxine 5'-phosphate + Phosphate in the cytosol. Pyridoxine 5'-phosphate synthase, encoded by pdxA [ECO26_0056] and pdxJ [ECO26_3611].
- NAD+ + Pyridoxine 5'-phosphate → H+ + NADH + Pyridoxal 5'-phosphate in the cytosol. Pyridoxine 5'-phosphate oxidase (anaerboic, no gene assigned.
- D-Alanine + Pyridoxal 5'-phosphate → Pyridoxamine 5'-phosphate + Pyruvate in the cytosol. D-alanine transaminase, encoded by glyA [ECO26_3598] or ltaE [ECO26_0997].
- H2O + Pyridoxamine 5'-phosphate → Phosphate + Pyridoxamine in the cytosol. Hypothetical enyme (EC 3.1.3.74), no gene assigned.
- ATP + Pyridoxamine → ADP + H+ + Pyridoxamine 5'-phosphate in the cytosol. Pyridoxamine kinase (EC 2.7.1.35), encoded by pdxK [ECO26_3471].
- H2O + O2 + Pyridoxamine 5'-phosphate → Hydrogen peroxide + Ammonium + Pyridoxal 5'-phosphate in the cytosol. Pyridoxamine 5'-phosphate oxidase (EC 1.4.3.5), encoded by pdxH [ECO26_2367].
- L-Alanine + Pyridoxal 5'-phosphate → Pyridoxamine 5'-phosphate + Pyruvate in the cytosol. Alanine transaminase, encoded by ltaE [ECO26_0997] or glyA [ECO26_3598].
- H2O + Pyridoxal 5'-phosphate → Phosphate + Pyridoxal in the cytosol. Pyridoxal 5-phosphate phosphatase (EC 3.1.3.74), encoded by cof [ECO26_0481] or yigL [ECO26_4759] or ybhA [ECO26_0820].
- ATP + Pyridoxal → ADP + H+ + Pyridoxal 5'-phosphate in the cytosol. Pyridoxal kinase (EC 2.7.1.35), encoded by pdxY [ECO26_2365] or pdxK [ECO26_3471].
- O2 + Pyridoxine 5'-phosphate → Hydrogen peroxide + Pyridoxal 5'-phosphate in the cytosol. Pyridoxine 5'-phosphate oxidase (EC 1.4.3.5), encoded by pdxH [ECO26_2367].
- H2O + Pyridoxine 5'-phosphate → Phosphate + Pyridoxine in the cytosol. Pyridoxine 5-phosphate phosphatase (EC 3.1.3.74), encoded by ybhA [ECO26_0820].
- ATP + Pyridoxine → ADP + H+ + Pyridoxine 5'-phosphate in the cytosol. Pyridoxine kinase (EC 2.7.1.35), encoded by pdxK [ECO26_3471].
- ATP + Dehydroglycine + 1-deoxy-D-xylulose 5-phosphate + H+ + IscS with bound sulfur + NADPH → 4-Methyl-5-(2-phosphoethyl)-thiazole + AMP + CO2 + 2 H2O + IscS sulfur acceptor protein + NADP+ + Diphosphate in the cytosol. Thiazole phosphate synthesis, encoded by iscS [ECO26_3577] and thiF [ECO26_5101] and thiH [ECO26_5098] and thiI [ECO26_0455] and thiS [ECO26_5100].
- 2-Methyl-4-amino-5-hydroxymethylpyrimidine diphosphate + 4-Methyl-5-(2-phosphoethyl)-thiazole + H+ → Diphosphate + Thiamin monophosphate in the cytosol. Thiamine-phosphate diphosphorylase (EC 2.5.1.3), encoded by thiE [ECO26_5102].
- ATP + Thiamin monophosphate → ADP + Thiamine diphosphate in the cytosol. Thiamine-phosphate kinase (EC 2.7.4.16), encoded by thiL [ECO26_0449].
- H2O + Thiamine diphosphate → H+ + Phosphate + Thiamin monophosphate in the cytosol. Thiamin pyrophosphatase (EC 3.6.1.-, 3.6.1.15), encoded by ymfB [ECO26_1668].
- ADP + H+ + Thiamine diphosphate → Adenosine thiamine triphosphate + Phosphate in the cytosol. ThDP adenylyl transferase (EC 2.7.7), no gene assigned.
- L-Cysteine + IscS sulfur acceptor protein → L-Alanine + IscS with bound sulfur in the cytosol. ISC Cysteine desulfuration, encoded by iscS [ECO26_3577].
- L-Alanine + Pimeloyl-[acyl-carrier protein] → 8-Amino-7-oxononanoate + Acyl carrier protein + CO2 in the cytosol. 8-amino-7-oxononanoate synthase (EC 2.3.1.47), encoded by bioF [ECO26_0902].
- 8-Amino-7-oxononanoate + S-Adenosyl-L-methionine ⇌ S-Adenosyl-4-methylthio-2-oxobutanoate + 7,8-Diaminononanoate in the cytosol. Adenosylmethionine-8-amino-7-oxononanoate transaminase (EC 2.6.1.62), encoded by bioA [ECO26_0900].
- ATP + CO2 + 7,8-Diaminononanoate → ADP + Dethiobiotin + 3 H+ + Phosphate in the cytosol. Dethiobiotin synthase (EC 6.3.3.3), encoded by bioD [ECO26_0904].
- [2Fe-2S] iron-sulfur cluster + S-Adenosyl-L-methionine + Dethiobiotin → [2Fe-1S] desulfurated iron-sulfur cluster + Biotin + 5'-Deoxyadenosine + H+ + L-Methionine in the cytosol. Biotin synthase, encoded by bioB [ECO26_0901].
- [2Fe-1S] desulfurated iron-sulfur cluster + IscS with bound sulfur + IscU scaffold protein → 4 H+ + IscS sulfur acceptor protein + IscU with bound [2Fe-2S] cluster in the cytosol. ISC [2Fe-2S] regeneration, encoded by iscS [ECO26_3577] and iscU [ECO26_3576].
- FADH2 + 2 Fe2+ + 2 IscS with bound sulfur + IscU with bound [2Fe-2S] cluster → FAD + 6 H+ + 2 IscS sulfur acceptor protein + IscU with two bound [2Fe-2S] clusters in the cytosol. ISC [2Fe-2S] Synthesis II, encoded by cyaY [ECO26_4782] and iscS [ECO26_3577] and iscU [ECO26_3576].
- FADH2 + 2 H+ + IscU with two bound [2Fe-2S] clusters → FAD + IscU with bound [4Fe-4S] cluster in the cytosol. ISC [4Fe-4S] Reduction, encoded by iscU [ECO26_3576].
- 4 H+ + IscU with bound [4Fe-4S] cluster → [4Fe-4S] iron-sulfur cluster + IscU scaffold protein in the cytosol. ISC [4Fe-4S] Transfer, encoded by iscA [ECO26_3575] and iscU [ECO26_3576].
- 2 [4Fe-4S] iron-sulfur cluster + Hydrogen peroxide + 2 H+ → 2 [3Fe-4S] damaged iron-sulfur cluster + 2 Iron (Fe3+) + 2 H2O in the cytosol. Iron-sulfur cluster damage (peroxide, spontaneous), spontaneous (no gene).
- [3Fe-4S] damaged iron-sulfur cluster + Fe2+ → [4Fe-4S] iron-sulfur cluster in the cytosol. Iron-sulfur cluster repair, encoded by ytfE [ECO26_5379].
- 2 [4Fe-4S] iron-sulfur cluster + 2 H+ + 2 Nitric oxide → 2 [3Fe-4S] damaged iron-sulfur cluster + 2 Iron (Fe3+) + H2O + Nitrous oxide in the cytosol. Iron-sulfur cluster damage (nitrous oxide, spontaneous), spontaneous (no gene).
- FADH2 + 2 Iron (Fe3+) → FAD + 2 Fe2+ + 2 H+ in the cytosol. Fe(III) reduction, encoded by fre [ECO26_4743].
- Fe2+ + Protoporphyrin → 2 H+ + Protoheme in the cytosol. Ferrochelatase (EC 4.99.1.1), encoded by hemH [ECO26_0510].
- FADH2 + 2 Fe2+ + 2 IscS with bound sulfur + IscU scaffold protein → FAD + 6 H+ + 2 IscS sulfur acceptor protein + IscU with bound [2Fe-2S] cluster in the cytosol. ISC [2Fe-2S] Synthesis, encoded by cyaY [ECO26_4782] and iscS [ECO26_3577] and iscU [ECO26_3576].
- 4 H+ + IscU with bound [2Fe-2S] cluster → [2Fe-2S] iron-sulfur cluster + IscU scaffold protein in the cytosol. ISC [2Fe-2S] Transfer, encoded by iscA [ECO26_3575] and iscU [ECO26_3576].
- ATP + FADH2 + 2 Fe2+ + H2O + SufBCD scaffold complex + 2 SufSE with bound sulfur → ADP + FAD + 7 H+ + Phosphate + SufBCD with bound [2Fe-2S] cluster + 2 SufSE sulfur acceptor complex in the cytosol. SUF [2Fe-2S] Synthesis, encoded by cyaY [ECO26_4782] and sufB [ECO26_2411] and sufC [ECO26_2410] and sufD [ECO26_2409] and sufE [ECO26_2407] and sufS [ECO26_2408].
- ATP + FADH2 + 2 Fe2+ + H2O + SufBCD with bound [2Fe-2S] cluster + 2 SufSE with bound sulfur → ADP + FAD + 7 H+ + Phosphate + SufBCD with two bound [2Fe-2S] clusters + 2 SufSE sulfur acceptor complex in the cytosol. SUF [2Fe-2S] Synthesis II, encoded by cyaY [ECO26_4782] and sufB [ECO26_2411] and sufC [ECO26_2410] and sufD [ECO26_2409] and sufE [ECO26_2407] and sufS [ECO26_2408].
- FADH2 + 2 H+ + SufBCD with two bound [2Fe-2S] clusters → FAD + SufBCD with bound [4Fe-4S] cluster in the cytosol. SUF [4Fe-4S] Reduction, encoded by sufB [ECO26_2411] and sufC [ECO26_2410] and sufD [ECO26_2409].
- 4 H+ + SufBCD with bound [4Fe-4S] cluster → [4Fe-4S] iron-sulfur cluster + SufBCD scaffold complex in the cytosol. SUF [4Fe-4S] Transfer, encoded by sufA [ECO26_2412] and sufB [ECO26_2411] and sufC [ECO26_2410] and sufD [ECO26_2409].
- [4Fe-4S] iron-sulfur cluster + 2 S-Adenosyl-L-methionine + H+ + NAD+ + Octanoate (protein bound) → [2Fe-2S] iron-sulfur cluster + 2 5'-Deoxyadenosine + 2 Fe2+ + Lipoate (protein bound) + 2 L-Methionine + NADH in the cytosol. Lipoate synthase, encoded by lipA [ECO26_0702].
- 5'-Deoxyadenosine + H2O → 5'-deoxyribose + Adenine in the cytosol. 5'-deoxyadenosine nuclosidase, encoded by pfs [ECO26_0162].
- Fe2+ + Sirohydrochlorin → 3 H+ + Siroheme in the cytosol. Sirohydrochlorin ferrochelatase (EC 4.99.1.4), encoded by cysG [ECO26_4457].
- [2Fe-1S] desulfurated iron-sulfur cluster + ATP + H2O + SufBCD scaffold complex + SufSE with bound sulfur → ADP + 5 H+ + Phosphate + SufBCD with bound [2Fe-2S] cluster + SufSE sulfur acceptor complex in the cytosol. SUF [2Fe-2S] regeneration, encoded by sufB [ECO26_2411] and sufC [ECO26_2410] and sufD [ECO26_2409] and sufE [ECO26_2407] and sufS [ECO26_2408].
- 4 H+ + SufBCD with bound [2Fe-2S] cluster → [2Fe-2S] iron-sulfur cluster + SufBCD scaffold complex in the cytosol. SUF [2Fe-2S] Transfer, encoded by sufA [ECO26_2412] and sufB [ECO26_2411] and sufC [ECO26_2410] and sufD [ECO26_2409].
- L-Cysteine + SufSE sulfur acceptor complex → L-Alanine + SufSE with bound sulfur in the cytosol. SUF Cysteine desulfuration, encoded by sufE [ECO26_2407] and sufS [ECO26_2408].
- IscS with bound sulfur + MoaD Protein with bound AMP + NADH → AMP + IscS sulfur acceptor protein + MoaD Protein with thiocarboxylate + NAD+ in the cytosol. MoaD sulfuration (nadh, assumed), encoded by iscS [ECO26_3577] and moaD [ECO26_0910].
- Cyclic pyranopterin monophosphate + Copper + 2 MoaD Protein with thiocarboxylate → 5 H+ + 2 MoaD Protein with carboxylate + Molybdopterin in the cytosol. Molybdopterin synthase, encoded by moaD [ECO26_0910] and moaE [ECO26_0911].
- ATP + H+ + MoaD Protein with carboxylate → MoaD Protein with bound AMP + Diphosphate in the cytosol. Molybdopterin synthase sulfurylase, encoded by moeB [ECO26_0953].
- ATP + H+ + Molybdopterin → Adenylated molybdopterin + Diphosphate in the cytosol. Molybdopterin adenylyltransferase (EC 2.7.7.75), encoded by mog [ECO26_0009].
- Molybdenum cofactor + Adenylated molybdopterin → AMP + Bis-molybdenum cofactor + Copper in the cytosol. Bis-molybdenum cofactor synthase, encoded by moeA [ECO26_0954].
- Bis-molybdenum cofactor + GTP + H+ → Bis-molybdopterin mono-guanine dinucleotide + Diphosphate in the cytosol. Bis-molybdopterin guanine dinucleotide synthase (single GDP), encoded by mobA [ECO26_4735] or (mobA [ECO26_4735] and mobB [ECO26_4736]).
- Bis-molybdopterin mono-guanine dinucleotide + GTP + H+ → Bis-molybdopterin guanine dinucleotide + Diphosphate in the cytosol. Bis-molybdopterin guanine dinucleotide synthase, encoded by mobA [ECO26_4735] or (mobA [ECO26_4735] and mobB [ECO26_4736]).
- Adenylated molybdopterin + Tungsten binding cofactor → AMP + Tungsten bispterin cofactor + Copper in the cytosol. Tungsten bispterin cofactor synthase, encoded by moeA [ECO26_0954].
- Tungsten bispterin cofactor + GTP + H+ → Tungsten bispterin cofactor mono-guanine dinucleotide + Diphosphate in the cytosol. Tungsten bispterin guanine dinucleotide synthase (single GDP), encoded by mobA [ECO26_4735] or (mobA [ECO26_4735] and mobB [ECO26_4736]).
- Tungsten bispterin cofactor mono-guanine dinucleotide + GTP + H+ → Tungsten bispterin cofactor guanine dinucleotide + Diphosphate in the cytosol. Tungsten bispterin guanine dinucleotide synthase, encoded by mobA [ECO26_4735] or (mobA [ECO26_4735] and mobB [ECO26_4736]).
- 2 H+ + Molybdate + Adenylated molybdopterin → AMP + Copper + H2O + Molybdenum cofactor in the cytosol. Molybdenum cofactor synthase, encoded by moeA [ECO26_0954].
- CTP + H+ + Molybdenum cofactor → Molybdopterin cytosine dinucleotide + Diphosphate in the cytosol. Molybdopterin cytidine dinucleotide synthase, encoded by ygfJ [ECO26_3966].
- GTP + H+ + Molybdenum cofactor → Molybdopterin guanine dinucleotide + Diphosphate in the cytosol. Molybdopterin guanine dinucleotide synthase, encoded by mobA [ECO26_4735] or (mobA [ECO26_4735] and mobB [ECO26_4736]).
- 2 H+ + Adenylated molybdopterin + Tungstate → AMP + Copper + H2O + Tungsten binding cofactor in the cytosol. Tungsten pterin cofactor synthase, encoded by moeA [ECO26_0954].
- ATP + L-Cysteine + 1-deoxy-D-xylulose 5-phosphate + L-Tyrosine → 4-Hydroxy-benzyl alcohol + 4-Methyl-5-(2-phosphoethyl)-thiazole + L-Alanine + AMP + CO2 + H2O + H+ + Diphosphate in the cytosol. Thiazole phosphate synthesis, encoded by iscS [ECO26_3577] and thiF [ECO26_5101] and (thiH [ECO26_5098] and thiG [ECO26_5099]) and thiI [ECO26_0455] and thiS [ECO26_5100].
- ATP + L-Cysteine + L-Glutamate → ADP + Gamma-L-Glutamyl-L-cysteine + H+ + Phosphate in the cytosol. Gamma-glutamylcysteine synthetase (EC 6.3.2.2), encoded by gshA [ECO26_3756].
- ATP + Gamma-L-Glutamyl-L-cysteine + Glycine → ADP + Reduced glutathione + H+ + Phosphate in the cytosol. Glutathione synthetase (EC 6.3.2.3), encoded by gshB [ECO26_4046].
- Formaldehyde + Reduced glutathione ⇌ Hydroxymethylglutathione in the cytosol. Formaldehyde glutathione ligase (spontaneous) (EC 4.4.1.22), spontaneous (no gene).
- Hydroxymethylglutathione + NAD+ ⇌ S-Formylglutathione + H+ + NADH in the cytosol. Formaldehyde dehydrogenase (EC 1.1.1.284), encoded by frmA [ECO26_0392].
- S-Formylglutathione + H2O → Formate + Reduced glutathione + H+ in the cytosol. S-Formylglutathione hydralase (EC 3.1.2.12), encoded by yeiG [ECO26_3066] or frmB [ECO26_0391].
- Oxidized glutathione + H+ + NADPH ⇌ 2 Reduced glutathione + NADP+ in the cytosol. Glutathione oxidoreductase (EC 1.8.1.7), encoded by gor [ECO26_4587].
- ATP + L-Glutamate + TRNA (Glu) → AMP + L-Glutamyl-tRNA(Glu) + Diphosphate in the cytosol. Glutamyl-tRNA synthetase (EC 6.1.1.17, 6.1.1.24), encoded by gltX [ECO26_3456].
- L-Glutamyl-tRNA(Glu) + H+ + NADPH → L-Glutamate 1-semialdehyde + NADP+ + TRNA (Glu) in the cytosol. Glutamyl-tRNA reductase (EC 1.2.1.70), encoded by hemA [ECO26_1723].
- L-Glutamate 1-semialdehyde ⇌ 5-Amino-4-oxopentanoate in the cytosol. Glutamate-1-semialdehyde aminotransferase (EC 5.4.3.8), encoded by hemL [ECO26_0157].
- 2 5-Amino-4-oxopentanoate → 2 H2O + H+ + Porphobilinogen in the cytosol. Porphobilinogen synthase (EC 4.2.1.24), encoded by hemB [ECO26_0402].
- H2O + 4 Porphobilinogen → Hydroxymethylbilane + 4 Ammonium in the cytosol. Hydroxymethylbilane synthase (EC 2.5.1.61, 4.3.1.8), encoded by hemC [ECO26_4784].
- Hydroxymethylbilane → H2O + Uroporphyrinogen III in the cytosol. Uroporphyrinogen-III synthase (EC 4.2.1.75), encoded by hemD [ECO26_4785].
- 2 S-Adenosyl-L-methionine + Uroporphyrinogen III → 2 S-Adenosyl-L-homocysteine + Dihydrosirohydrochlorin + H+ in the cytosol. Uroporphyrinogen methyltransferase (EC 2.1.1.107), encoded by hemX [ECO26_4786] or cysG [ECO26_4457].
- Dihydrosirohydrochlorin + NAD+ → H+ + NADH + Sirohydrochlorin in the cytosol. Sirohydrochlorin dehydrogenase (NAD) (EC 1.3.1.76), encoded by cysG [ECO26_4457].
- Co2+ + Dihydrosirohydrochlorin → Cobalt-precorrin-2 + 2 H+ in the cytosol. Sirohydrochlorin cobaltochelatase (EC 4.99.1.3), encoded by cysG [ECO26_4457].